MNXR204024: reaction in the MetaNetX namespace

Reaction: 5-amino-2-hydroxybenzoate (MNXM19283) [side 1] + H(+) (MNXM1) [side 1] + ADP (MNXM40333) [side 1] + phosphate (MNXM9) [side 1] = 5-amino-2-hydroxybenzoate (MNXM19283) [side 2] + ATP (MNXM3) [side 1] + H2O (WATER) [side 1]
Mass and charge balanced. Transport between compartments.

The same reaction in each source database:
- VMH 5ASAabc: Water [cytosol] + ATP [cytosol] + 5-Aminosalicylic Acid (Mesalamine) [extracellular] => h [cytosol] + ADP [cytosol] + hydrogenphosphate [cytosol] + 5-Aminosalicylic Acid (Mesalamine) [cytosol]
- VMH 5ASAabcpp: Water [cytosol] + ATP [cytosol] + 5-Aminosalicylic Acid (Mesalamine) [periplasm] => h [cytosol] + ADP [cytosol] + hydrogenphosphate [cytosol] + 5-Aminosalicylic Acid (Mesalamine) [cytosol]
